Pathway figure: Screenshot of PathwayMapper
Paper: PathwayMapper: a collaborative visual web editor for cancer pathways and genomic data. Istemi Bahceci, et al. Bioinformatics. 2017 Jul 15;33(14):2238-2240. PMC5859976, Fig. 1
Candidate Homo sapiens genes, from OCR of the figure and alias matching: IGF1R, INPP4B, EGFR, PTEN, PIK3R1, JAK2, PI3, BAD, RIT1, RPS6KA1, EIF2AK3, AKT2, AKT1, MAP2K1, AKT3

Caption: A screenshot of PathwayMapper. The example shows part of the PI3-Kinase pathway, with alteration frequencies for two different tumor types overlaid. Frequencies in shades of red indicate gene activation; shades of blue indicate gene inactivation
